Glutamine
Mus musculus, Comparative Toxicogenomics Database, MeSH D005973

Interactions in context:
- GOT1L1 protein affects the abundance of Glutamine (PMID 25287256)

Effects on cell and tissue processes:
- [bisphenol A affects amino acid biosynthetic process] which results in decreased abundance of Glutamine, in Liver (PMID 31778932)
- [bisphenol S affects amino acid biosynthetic process] which results in decreased abundance of Glutamine, in Liver (PMID 31778932)
- [Dextran Sulfate affects amino acid biosynthetic process] which results in decreased abundance of Glutamine, in Testis (PMID 35093514)
- [arsenite affects amino acid metabolic process] which results in increased abundance of Glutamine, in Serum (PMID 38703806)
- [bisphenol F affects amino acid metabolic process] which results in increased abundance of Glutamine, in Liver (PMID 38685157)
- [Diquat affects amino acid metabolic process] which results in decreased abundance of Glutamine, in Kidney (PMID 36851058)
- [Doxorubicin affects amino acid metabolic process] which affects the abundance of Glutamine, in Serum (PMID 36587877)
- [Doxorubicin affects amino acid metabolic process] which results in increased abundance of Glutamine, in Heart (PMID 36100043)
- [fuzi drug herbal co-treated with Huang Qi] affects the reaction [[Doxorubicin affects amino acid metabolic process] which affects the abundance of Glutamine], in Serum (PMID 36587877)
- [Glucose affects amino acid metabolic process] which results in decreased abundance of Glutamine, in Islets of Langerhans (PMID 40638403)
- Huang Qi affects the reaction [[Doxorubicin affects amino acid metabolic process] which affects the abundance of Glutamine], in Serum (PMID 36587877)
- [lipopolysaccharide, Escherichia coli O111 B4 affects amino acid metabolic process] which results in increased abundance of Glutamine, in Colon (PMID 38729284)
- [Podophyllotoxin affects amino acid metabolic process] which results in increased abundance of Glutamine, in Heart (PMID 39706312)
- [Tetrachlorodibenzodioxin affects amino acid metabolic process] which results in increased abundance of Glutamine, in Serum (PMID 38013089)
- [Tetrachlorodibenzodioxin affects amino acid metabolic process] which results in increased abundance of Glutamine, in Liver (PMID 38013089)
- [[Vehicle Emissions results in increased abundance of Particulate Matter] which affects amino acid metabolic process] which results in decreased abundance of Glutamine, in Myocytes, Cardiac, Cell Line (PMID 36246901)
- [bisphenol AF affects cellular response to xenobiotic stimulus] which results in increased abundance of Glutamine, in Liver (PMID 30145421)
- [bisphenol S affects cellular response to xenobiotic stimulus] which results in increased abundance of Glutamine, in Liver (PMID 30145421)
- [decabromodiphenyl ethane affects glutamine metabolic process] which affects the abundance of Glutamine, in Liver (PMID 35817173)
- [Endosulfan affects glutamine metabolic process] which results in increased abundance of Glutamine, in Serum (PMID 30502743)
- [endosulfan sulfate affects glutamine metabolic process] which results in increased abundance of Glutamine, in Serum (PMID 30502743)
- [penconazole affects glutamine metabolic process] which results in increased abundance of Glutamine, in Liver (PMID 31733957)
- [[Vehicle Emissions results in increased abundance of Particulate Matter] which affects neurotransmitter metabolic process] which results in decreased abundance of Glutamine, in Frontal Lobe (PMID 38056096)
- [perfluorooctane sulfonic acid affects regulation of cellular amino acid metabolic process] which results in increased abundance of Glutamine, in Liver (PMID 31926186)
- [perfluorooctane sulfonic acid affects regulation of metabolic process] which results in increased abundance of Glutamine, in Liver (PMID 31926186)
